PHAX (phosphorylated adaptor for RNA export)
Signalling relations curated in SPIKE. Organism: Homo sapiens.

Upstream: ATM regulates (effect not stated) PHAX by phosphorylation [Matsuoka 2007, PMID 17525332]